Organism: Arabidopsis thaliana
Source: GreenCells
Tissue: root

Published markers (11):
- AT1G66810 (Zinc finger C-x8-C-x5-C-x3-H type family protein): AT1G66810; https://doi.org/10.1104/pp.18.01482
- AT1G68600 (aluminum activated malate transporter family protein): ALMT5; https://doi.org/10.1104/pp.18.01482
- AT5G08480 (VQ motif-containing protein): VQ31; https://doi.org/10.1104/pp.18.01482
- AT5G09480 (hydroxyproline-rich glycoprotein family protein): AT5G09480; https://doi.org/10.1104/pp.18.01482
- AT5G46115 (uncharacterized protein): AT5G46115; https://doi.org/10.1104/pp.18.01482
- AT5G47635 (Pollen Ole e 1 allergen and extensin family protein): AT5G47635; https://doi.org/10.1104/pp.18.01482
- AtMYB103 (myb domain protein 103): AtMYB103; https://doi.org/10.1104/pp.18.01482
- EXO70G2 (exocyst subunit exo70 family protein G2): ATEXO70G2; https://doi.org/10.1104/pp.18.01482
- IRX1 (cellulose synthase family protein): CESA8; https://doi.org/10.1016/j.devcel.2022.01.008
- MYB54 (myb domain protein 54): ATMYB54; https://doi.org/10.1104/pp.18.01482
- NAC101 (NAC-domain protein 101): NAC101; https://doi.org/10.1104/pp.18.01482

Cell type: Protoxylem, root
